Compound: D-Galactosyl-N-acetyl-D-galactosaminyl-(N-acetylneuraminyl)-D-galactosyl-D-glucosylceramide
KEGG compound C04911
Also called: GM1; GM1a; D-Galactosyl-1,3-beta-N-acetyl-D-galactosaminyl-(N-acetylneuraminyl)-D-galactosyl-D-glucosyl-N-acylsphingosine; Gal-beta1->3GalNAc-beta1->4(Neu5Ac-alpha2->3)Gal-beta1->4Glc-beta1->1'Cer

Properties:
* Formula: C56H96N3O31R

Reactions:
* UDP-alpha-D-galactose + N-Acetyl-D-galactosaminyl-(N-acetylneuraminyl)-D-galactosyl-D-glucosylceramide <=> UDP + D-Galactosyl-N-acetyl-D-galactosaminyl-(N-acetylneuraminyl)-D-galactosyl-D-glucosylceramide (R04631, EC 2.4.1.62)
* D-Galactosyl-N-acetyl-D-galactosaminyl-(N-acetylneuraminyl)-D-galactosyl-D-glucosylceramide + H2O <=> N-Acetyl-D-galactosaminyl-(N-acetylneuraminyl)-D-galactosyl-D-glucosylceramide + D-Galactose (R04633, EC 3.2.1.23)
* CMP-N-acetylneuraminate + GA1 <=> CMP + D-Galactosyl-N-acetyl-D-galactosaminyl-(N-acetylneuraminyl)-D-galactosyl-D-glucosylceramide (R04647, EC 2.4.3.9)
* CMP-N-acetylneuraminate + D-Galactosyl-N-acetyl-D-galactosaminyl-(N-acetylneuraminyl)-D-galactosyl-D-glucosylceramide <=> CMP + N-Acetylneuraminyl-D-galactosyl-N-acetyl-D-galactosaminyl-(N-acetylneuraminyl)-D-galactosyl-D-glucosylceramide (R04648, EC 2.4.3.2, 2.4.99.2)
* CMP-N-acetylneuraminate + D-Galactosyl-N-acetyl-D-galactosaminyl-(N-acetylneuraminyl)-D-galactosyl-D-glucosylceramide <=> CMP + GD1b (R04649, EC 2.4.3.8)
* D-Galactosyl-N-acetyl-D-galactosaminyl-(N-acetylneuraminyl)-D-galactosyl-D-glucosylceramide + N-Acetylneuraminate <=> N-Acetylneuraminyl-D-galactosyl-N-acetyl-D-galactosaminyl-(N-acetylneuraminyl)-D-galactosyl-D-glucosylceramide + H2O (R04650, EC 3.2.1.18)

Pathways:
* Sphingolipid metabolism (map00600)
* IgSF CAM signaling (map04517)
* Vibrio cholerae infection (map05110)

Networks:
* Sphingolipid degradation (nt06014)
* IgSF CAM signaling (nt06546)
* Lysosome (nt06551)

Classification:
* Compounds with biological roles > Lipids > Glycolipids > Glycosphingolipids

Comment:
* Generic compound in reaction hierarchy
* Same as: G00110

Cross-references:
* PubChem: 7461
* ChEBI: 177678 177701 18216
